Organism: Nitratidesulfovibrio vulgaris (strain ATCC 29579 / DSM 644 / CCUG 34227 / NCIMB 8303 / VKM B-1760 / Hildenborough) (Desulfovibrio vulgaris)

Sub-pathway: L-histidine from 5-phospho-alpha-D-ribose 1-diphosphate
Step 1 of 9: ATP phosphoribosyltransferase, gene hisG (DVU_0114), UniProt P62364, EC 2.4.2.17
  1-(5-phospho-beta-D-ribosyl)-ATP + diphosphate = 5-phospho-alpha-D-ribose 1-diphosphate + ATP [RHEA:18473]
  Cofactors: Mg(2+)
  Regulation: Feedback inhibited by histidine.
  Location: Cytoplasm
  Function: Catalyzes the condensation of ATP and 5-phosphoribose 1-diphosphate to form N'-(5'-phosphoribosyl)-ATP (PR-ATP). Has a crucial role in the pathway because the rate of histidine biosynthesis seems to be controlled primarily by regulation of HisG enzymatic activity.
  Evidence for the pathway: by sequence model
Step 3 of 9: Phosphoribosyl-AMP cyclohydrolase, gene hisI (DVU_0113), UniProt P62386, EC 3.5.4.19
  1-(5-phospho-beta-D-ribosyl)-5'-AMP + H2O = 1-(5-phospho-beta-D-ribosyl)-5-[(5-phospho-beta-D-ribosylamino)methylideneamino]imidazole-4-carboxamide [RHEA:20049]
  Cofactors: Mg(2+), Zn(2+)
  Location: Cytoplasm
  Function: Catalyzes the hydrolysis of the adenine ring of phosphoribosyl-AMP.
  Evidence for the pathway: by sequence model
Step 4 of 9: 1-(5-phosphoribosyl)-5-[(5-phosphoribosylamino)methylideneamino] imidazole-4-carboxamide isomerase, gene hisA (DVU_1038), UniProt P62353, EC 5.3.1.16
  1-(5-phospho-beta-D-ribosyl)-5-[(5-phospho-beta-D-ribosylamino)methylideneamino]imidazole-4-carboxamide = 5-[(5-phospho-1-deoxy-D-ribulos-1-ylimino)methylamino]-1-(5-phospho-beta-D-ribosyl)imidazole-4-carboxamide [RHEA:15469]
  Location: Cytoplasm
  Evidence for the pathway: by sequence model
Step 5 of 9: Imidazole glycerol phosphate synthase subunit HisF, gene hisF (DVU_0286), UniProt P62450, EC 4.3.2.10
  5-[(5-phospho-1-deoxy-D-ribulos-1-ylimino)methylamino]-1-(5-phospho-beta-D-ribosyl)imidazole-4-carboxamide + L-glutamine = D-erythro-1-(imidazol-4-yl)glycerol 3-phosphate + 5-amino-1-(5-phospho-beta-D-ribosyl)imidazole-4-carboxamide + L-glutamate + H(+) [RHEA:24793]
  Location: Cytoplasm
  Evidence for the pathway: by sequence model
Step 5 of 9: Imidazole glycerol phosphate synthase subunit HisH, gene hisH (DVU_0285), UniProt P61779, EC 4.3.2.10, 3.5.1.2
  5-[(5-phospho-1-deoxy-D-ribulos-1-ylimino)methylamino]-1-(5-phospho-beta-D-ribosyl)imidazole-4-carboxamide + L-glutamine = D-erythro-1-(imidazol-4-yl)glycerol 3-phosphate + 5-amino-1-(5-phospho-beta-D-ribosyl)imidazole-4-carboxamide + L-glutamate + H(+) [RHEA:24793]
  L-glutamine + H2O = L-glutamate + NH4(+) [RHEA:15889]
  Location: Cytoplasm
  Evidence for the pathway: by sequence model
Step 6 of 9: Imidazoleglycerol-phosphate dehydratase, gene hisB (DVU_1040), UniProt P61659, EC 4.2.1.19
  D-erythro-1-(imidazol-4-yl)glycerol 3-phosphate = 3-(imidazol-4-yl)-2-oxopropyl phosphate + H2O [RHEA:11040]
  Location: Cytoplasm
  Evidence for the pathway: by sequence model
Step 7 of 9: Histidinol-phosphate aminotransferase, gene hisC (DVU_1029), UniProt Q72DA0, EC 2.6.1.9
  L-histidinol phosphate + 2-oxoglutarate = 3-(imidazol-4-yl)-2-oxopropyl phosphate + L-glutamate [RHEA:23744]
  Cofactors: pyridoxal 5'-phosphate
  Evidence for the pathway: by sequence model
Step 9 of 9: Histidinol dehydrogenase, gene hisD (DVU_0796), UniProt P62457, EC 1.1.1.23
  L-histidinol + 2 NAD(+) + H2O = L-histidine + 2 NADH + 3 H(+) [RHEA:20641]
  Cofactors: Zn(2+)
  Evidence for the pathway: by sequence model

Pathway: L-histidine biosynthesis (amino-acid biosynthesis) in Nitratidesulfovibrio vulgaris (strain ATCC 29579 / DSM 644 / CCUG 34227 / NCIMB 8303 / VKM B-1760 / Hildenborough) (Desulfovibrio vulgaris).
